Reaction: Phosphate + Oxaloacetate <-> Phosphoenolpyruvate + H2O + CO2 (SABIO-RK) (part 1 of 2)

Acholeplasma laidlawii: phosphoenolpyruvate carboxylase (EC 4.1.1.31). Source: The anaplerotic phosphoenolpyruvate carboxylase of the tricarboxylic acid cycle deficient Acholeplasma laidlawii B-PG9 (PMID 2614382).
  - CO2 + Phosphoenolpyruvate + H2O => Oxaloacetate + Phosphate; cofactor Mn2+; pH 7.4, 22 °C; Vmax 1.767e-08 mol/s, concentration(Mn2+) 0.005 M, concentration(unknown compound) 1.667e-06 katal l^-1, concentration(Phosphoenolpyruvate) 0.0005 to 0.01 M, Km(Phosphoenolpyruvate) 0.00066 M, concentration(CO2) 0.0002 to 0.002 M
  - CO2 + Phosphoenolpyruvate + H2O => Phosphate + Oxaloacetate; cofactor Mn2+; pH 7.4, 22 °C; concentration(Mn2+) 0.005 M, concentration(unknown compound) 1.667e-06 katal l^-1, Vmax 1.883e-08 mol/s, concentration(Phosphoenolpyruvate) 0.0002 to 0.003 M, concentration(CO2) 0.0005 to 0.004 M, Km(CO2) 0.00102 M
  - H2O + Phosphoenolpyruvate + CO2 => Oxaloacetate + Phosphate; inhibited by Aspartate; cofactor Mn2+; rate law Noncompetitive inhibition; pH 7.4, 22 °C; concentration(unknown compound) 1.667e-06 katal l^-1, concentration(CO2) 0.0001 to 0.001 M, Ki(Aspartate) 0.00069 M, Hill coefficient(Aspartate) 0.98 to 1.11, concentration(Phosphoenolpyruvate) 0.00066 M, concentration(Aspartate) 0.002 to 0.008 M, Vmax 1.433e-08 mol/s, concentration(Mn2+) 0.005 M
  - Phosphoenolpyruvate + CO2 + H2O => Phosphate + Oxaloacetate; inhibited by Aspartate; cofactor Mn2+; rate law Noncompetitive inhibition; pH 7.4, 22 °C; Vmax 9e-09 mol/s, concentration(Aspartate) 0.002 to 0.008 M, Ki(Aspartate) 0.00099 M, Hill coefficient(Aspartate) 0.98 to 1.11, concentration(CO2) 0.001 M, concentration(Phosphoenolpyruvate) 0.0001 to 0.001 M, concentration(unknown compound) 1.667e-06 katal l^-1, concentration(Mn2+) 0.005 M
Arabidopsis thaliana: phosphoenolpyruvate carboxylase (EC 4.1.1.31), PPC1 (Q9MAH0). Source: In vivo regulatory phosphorylation of the phosphoenolpyruvate carboxylase AtPPC1 in phosphate-starved Arabidopsis thaliana (PMID 19228119).
  - CO2 + Phosphoenolpyruvate + H2O => Phosphate + Oxaloacetate; tissue cell suspension culture; cofactor Mg2+; rate law Michaelis-Menten; pH 7.3, 25 °C; concentration(CO2) 0.002 M, Km(Phosphoenolpyruvate) 0.00018 ± 2e-05 M, concentration(Phosphoenolpyruvate) 0 to 0.002 M, concentration(Mg2+) 0.005 M
  - H2O + CO2 + Phosphoenolpyruvate => Oxaloacetate + Phosphate; tissue cell suspension culture; cofactor Mg2+; rate law Michaelis-Menten; pH 8.5, 25 °C; concentration(Phosphoenolpyruvate) 0 to 0.002 M, concentration(CO2) 0.002 M, Km(Phosphoenolpyruvate) 5.4e-05 ± 5e-06 M, concentration(Mg2+) 0.005 M
  - H2O + Phosphoenolpyruvate + CO2 => Phosphate + Oxaloacetate; tissue cell suspension culture; activated by D-Glucose 6-phosphate; cofactor Mg2+; rate law Allosteric activation; pH 7.3, 25 °C; Activation constant(D-Glucose 6-phosphate) 2.8e-05 ± 1e-06 M, concentration(CO2) 0.002 M, concentration(Mg2+) 0.005 M, concentration(Phosphoenolpyruvate) 0.00025 M
  - CO2 + H2O + Phosphoenolpyruvate => Oxaloacetate + Phosphate; tissue cell suspension culture; inhibited by L-Aspartate; cofactor Mg2+
  - Phosphoenolpyruvate + CO2 + H2O => Phosphate + Oxaloacetate; tissue cell suspension culture; inhibited by L-Malate; cofactor Mg2+
  - Phosphoenolpyruvate + CO2 + H2O => Phosphate + Oxaloacetate; tissue cell suspension culture; activated by D-Glucose 6-phosphate; inhibited by L-Malate; cofactor Mg2+
  - CO2 + H2O + Phosphoenolpyruvate => Oxaloacetate + Phosphate; tissue cell suspension culture; activated by D-Glucose 6-phosphate; inhibited by L-Malate; cofactor Mg2+
  - H2O + CO2 + Phosphoenolpyruvate => Phosphate + Oxaloacetate; tissue cell suspension culture; activated by D-Glucose 6-phosphate; inhibited by L-Malate; cofactor Mg2+
  - CO2 + Phosphoenolpyruvate + H2O => Oxaloacetate + Phosphate; tissue cell suspension culture; activated by D-Glucose 6-phosphate; inhibited by L-Malate; cofactor Mg2+
  - CO2 + H2O + Phosphoenolpyruvate => Oxaloacetate + Phosphate; tissue cell suspension culture; inhibited by L-Malate; cofactor Mg2+
  - H2O + CO2 + Phosphoenolpyruvate => Phosphate + Oxaloacetate; tissue cell suspension culture; inhibited by L-Aspartate; cofactor Mg2+
  - CO2 + Phosphoenolpyruvate + H2O => Oxaloacetate + Phosphate; tissue cell suspension culture; cofactor Mg2+; rate law Michaelis-Menten; pH 7.3, 25 °C; concentration(Phosphoenolpyruvate) 0 to 0.002 M, concentration(Mg2+) 0.005 M, concentration(CO2) 0.002 M, Km(Phosphoenolpyruvate) 0.00034 ± 1e-05 M
Brassica napus: phosphoenolpyruvate carboxylase (EC 4.1.1.31), C7DY59. Source: Purification and characterization of phosphoenolpyruvate carboxylase from Brassica napus (rapeseed) suspension cell cultures: implications for phosphoenolpyruvate carboxylase regulation during phosphate starvation, and the integration of glycolysis with nitrogen assimilation (PMID 10880970).
  - CO2 + Phosphoenolpyruvate + H2O => Phosphate + Oxaloacetate; rate law Michaelis-Menten; pH 7.3, 24 °C; concentration(Phosphoenolpyruvate) 0 to 0.002 M, Vmax 0.0002617 mol s^-1 g^-1, Km(Phosphoenolpyruvate) 0.00041 M
  - H2O + CO2 + Phosphoenolpyruvate => Oxaloacetate + Phosphate; rate law Michaelis-Menten; pH 7.3, 24 °C; Km(Phosphoenolpyruvate) 0.00017 M, Vmax 0.0002617 mol s^-1 g^-1, concentration(Phosphoenolpyruvate) 0 to 0.002 M
  - H2O + Phosphoenolpyruvate + CO2 => Oxaloacetate + Phosphate; rate law Michaelis-Menten; pH 8.4, 24 °C; Km(Phosphoenolpyruvate) 0.00015 M, concentration(Phosphoenolpyruvate) 0 to 0.002 M, Vmax 0.0003333 mol s^-1 g^-1
  - CO2 + Phosphoenolpyruvate + H2O => Oxaloacetate + Phosphate; rate law Michaelis-Menten; pH 8.4, 24 °C; concentration(Phosphoenolpyruvate) 0 to 0.002 M, Vmax 0.0003333 mol s^-1 g^-1, Km(Phosphoenolpyruvate) 8e-05 M
  - Phosphoenolpyruvate + CO2 + H2O => Phosphate + Oxaloacetate; activated by Glucose 6-phosphate; rate law Michaelis-Menten; pH 7.3, 24 °C; Km(Phosphoenolpyruvate) 8e-05 M, concentration(Glucose 6-phosphate) 0.0001 M, Vmax 0.0002833 mol s^-1 g^-1, concentration(Phosphoenolpyruvate) 0 to 0.002 M
  - CO2 + H2O + Phosphoenolpyruvate => Phosphate + Oxaloacetate; inhibited by L-Malate; rate law Michaelis-Menten; pH 7.3, 24 °C; concentration(L-Malate) 0.0001 M, Vmax 0.0002417 mol s^-1 g^-1, concentration(Phosphoenolpyruvate) 0 to 0.002 M, Km(Phosphoenolpyruvate) 0.00043 M
  - Phosphoenolpyruvate + H2O + CO2 => Phosphate + Oxaloacetate; inhibited by Isocitrate; rate law Michaelis-Menten; pH 7.3, 24 °C; Km(Phosphoenolpyruvate) 0.0003 M, concentration(Isocitrate) 0.00125 M, Vmax 0.0002283 mol s^-1 g^-1, concentration(Phosphoenolpyruvate) 0 to 0.002 M
  - Phosphoenolpyruvate + CO2 + H2O => Oxaloacetate + Phosphate; inhibited by L-Aspartate; rate law Michaelis-Menten; pH 7.3, 24 °C; Km(Phosphoenolpyruvate) 0.001 M, Vmax 0.000245 mol s^-1 g^-1, concentration(Phosphoenolpyruvate) 0 to 0.002 M, concentration(L-Aspartate) 0.0015 M
  - Phosphoenolpyruvate + H2O + CO2 => Oxaloacetate + Phosphate; inhibited by L-Glutamate; rate law Michaelis-Menten; pH 7.3, 24 °C; concentration(L-Glutamate) 0.005 M, Km(Phosphoenolpyruvate) 0.00067 M, concentration(Phosphoenolpyruvate) 0 to 0.002 M, Vmax 0.000245 mol s^-1 g^-1
  - Phosphoenolpyruvate + CO2 + H2O => Oxaloacetate + Phosphate; rate law Michaelis-Menten; pH 7.3, 24 °C; Km(Phosphoenolpyruvate) 0.00042 M, Vmax 0.000255 mol s^-1 g^-1, concentration(Phosphoenolpyruvate) 0 to 0.002 M
  - H2O + CO2 + Phosphoenolpyruvate => Oxaloacetate + Phosphate; rate law Michaelis-Menten; pH 8.4, 24 °C; concentration(Phosphoenolpyruvate) 0 to 0.002 M, Km(Phosphoenolpyruvate) 0.00016 M, Vmax 0.0003483 mol s^-1 g^-1
  - Phosphoenolpyruvate + CO2 + H2O => Oxaloacetate + Phosphate; rate law Michaelis-Menten; pH 7.3, 24 °C; Vmax 0.0002567 mol s^-1 g^-1, concentration(Phosphoenolpyruvate) 0 to 0.002 M, Km(Phosphoenolpyruvate) 0.00015 M
  - Phosphoenolpyruvate + CO2 + H2O => Phosphate + Oxaloacetate; rate law Michaelis-Menten; pH 8.4, 24 °C; Km(Phosphoenolpyruvate) 8e-05 M, Vmax 0.00035 mol s^-1 g^-1, concentration(Phosphoenolpyruvate) 0 to 0.002 M
  - CO2 + H2O + Phosphoenolpyruvate => Phosphate + Oxaloacetate; cofactor Mg2+; rate law Michaelis-Menten; pH 8.4, 24 °C; Km(Mg2+) 8.4e-05 M
  - CO2 + H2O + Phosphoenolpyruvate => Phosphate + Oxaloacetate; activated by Glucose 6-phosphate; rate law Activation; pH 7.3, 24 °C; concentration(Phosphoenolpyruvate) 0.00034 M, Activation constant(Glucose 6-phosphate) 6.6e-05 M
  - H2O + CO2 + Phosphoenolpyruvate => Oxaloacetate + Phosphate; activated by Glucose 6-phosphate; inhibited by L-Malate; rate law Activation; pH 7.3, 24 °C; concentration(L-Malate) 0.0001 M, concentration(Phosphoenolpyruvate) 0.00034 M, Activation constant(Glucose 6-phosphate) 0.00017 M
  - CO2 + H2O + Phosphoenolpyruvate => Oxaloacetate + Phosphate; activated by Glucose 6-phosphate; inhibited by L-Aspartate; rate law Activation; pH 7.3, 24 °C; Activation constant(Glucose 6-phosphate) 0.00026 M, concentration(L-Aspartate) 0.0015 M, concentration(Phosphoenolpyruvate) 0.00034 M
  - Phosphoenolpyruvate + H2O + CO2 => Phosphate + Oxaloacetate; activated by Glucose 6-phosphate; inhibited by L-Glutamate; rate law Activation; pH 7.3, 24 °C; concentration(L-Glutamate) 0.005 M, Activation constant(Glucose 6-phosphate) 0.00022 M, concentration(Phosphoenolpyruvate) 0.00034 M
  - Phosphoenolpyruvate + H2O + CO2 => Oxaloacetate + Phosphate; activated by Glucose 6-phosphate; inhibited by L-Malate
  - CO2 + H2O + Phosphoenolpyruvate => Oxaloacetate + Phosphate; activated by Glucose 6-phosphate; inhibited by L-Aspartate
  - Phosphoenolpyruvate + CO2 + H2O => Phosphate + Oxaloacetate; activated by Glucose 6-phosphate; inhibited by L-Glutamate
  - Phosphoenolpyruvate + CO2 + H2O => Phosphate + Oxaloacetate; activated by Glucose 6-phosphate; inhibited by Isocitrate
  - CO2 + Phosphoenolpyruvate + H2O => Phosphate + Oxaloacetate; inhibited by Isocitrate
  - H2O + CO2 + Phosphoenolpyruvate => Oxaloacetate + Phosphate; inhibited by L-Glutamate
  - Phosphoenolpyruvate + CO2 + H2O => Phosphate + Oxaloacetate; inhibited by L-Aspartate
  - Phosphoenolpyruvate + CO2 + H2O => Phosphate + Oxaloacetate; inhibited by L-Malate
  - CO2 + Phosphoenolpyruvate + H2O => Phosphate + Oxaloacetate; inhibited by Succinate
  - Phosphoenolpyruvate + H2O + CO2 => Oxaloacetate + Phosphate; inhibited by Quercetin
  - CO2 + Phosphoenolpyruvate + H2O => Oxaloacetate + Phosphate; inhibited by Rutin
  - Phosphoenolpyruvate + H2O + CO2 => Oxaloacetate + Phosphate; activated by Glucose 6-phosphate; inhibited by Rutin
  - CO2 + H2O + Phosphoenolpyruvate => Oxaloacetate + Phosphate; activated by Glucose 6-phosphate; inhibited by Quercetin
  - Phosphoenolpyruvate + CO2 + H2O => Oxaloacetate + Phosphate; inhibited by L-Malate
  - H2O + Phosphoenolpyruvate + CO2 => Oxaloacetate + Phosphate; inhibited by L-Malate
Cucumis sativus: phosphoenolpyruvate carboxylase (EC 4.1.1.31). Source: Phosphoenolpyruvate carboxylase in cucumber (Cucumis sativus L.) roots under iron deficiency: activity and kinetic characterization (PMID 11113168).
  - Phosphoenolpyruvate + H2O + CO2 => Oxaloacetate + Phosphate; tissue root; cofactor Mg2+; rate law Michaelis-Menten; pH 8, 25 °C; Vmax 9e-07 ± 1.667e-08 mol s^-1 g^-1, concentration(CO2) 5e-05 to 0.01 M, concentration(Phosphoenolpyruvate) 0.0025 M, Km(CO2) 0.00024 ± 1.5e-05 M, concentration(Mg2+) 0.005 M
  - CO2 + Phosphoenolpyruvate + H2O => Phosphate + Oxaloacetate; tissue root; cofactor Mg2+; rate law Michaelis-Menten; pH 8, 25 °C; concentration(CO2) 5e-05 to 0.01 M, Km(CO2) 0.00023 ± 1.6e-05 M, Vmax 3.717e-06 ± 1.667e-07 mol s^-1 g^-1, concentration(Mg2+) 0.005 M, concentration(Phosphoenolpyruvate) 0.0025 M
  - H2O + CO2 + Phosphoenolpyruvate => Phosphate + Oxaloacetate; tissue root; inhibited by Malate; cofactor Mg2+
  - Phosphoenolpyruvate + H2O + CO2 => Oxaloacetate + Phosphate; tissue root; cofactor Mg2+; rate law Michaelis-Menten; pH 8, 25 °C; concentration(Mg2+) 0.005 M, Km(Phosphoenolpyruvate) 6.9e-05 ± 1.5e-05 M, Vmax 9e-07 ± 1.667e-08 mol s^-1 g^-1, concentration(Phosphoenolpyruvate) 5e-05 to 0.01 M, concentration(CO2) 0.01 M
  - H2O + Phosphoenolpyruvate + CO2 => Phosphate + Oxaloacetate; tissue root; cofactor Mg2+; rate law Michaelis-Menten; pH 8, 25 °C; concentration(CO2) 0.01 M, concentration(Mg2+) 0.0005 to 0.01 M, Vmax 9e-07 ± 1.667e-08 mol s^-1 g^-1, Km(Mg2+) 0.00093 ± 8.7e-05 M, concentration(Phosphoenolpyruvate) 0.0025 M
  - H2O + CO2 + Phosphoenolpyruvate => Oxaloacetate + Phosphate; tissue root; cofactor Mg2+; rate law Michaelis-Menten; pH 8, 25 °C; Vmax 3.717e-06 ± 1.667e-07 mol s^-1 g^-1, concentration(CO2) 0.01 M, Km(Phosphoenolpyruvate) 9.1e-05 ± 7e-06 M, concentration(Phosphoenolpyruvate) 5e-05 to 0.01 M, concentration(Mg2+) 0.005 M
  - Phosphoenolpyruvate + CO2 + H2O => Phosphate + Oxaloacetate; tissue root; cofactor Mg2+; rate law Michaelis-Menten; pH 8, 25 °C; Vmax 3.717e-06 ± 1.667e-07 mol s^-1 g^-1, concentration(Mg2+) 0.0005 to 0.01 M, concentration(Phosphoenolpyruvate) 0.0025 M, concentration(CO2) 0.01 M, Km(Mg2+) 0.00091 ± 8.5e-05 M
Escherichia coli: phosphoenolpyruvate carboxylase (EC 4.1.1.31), ppc (P00864). Source: Three-dimensional structure of phosphoenolpyruvate carboxylase: a proposed mechanism for allosteric inhibition (PMID 9927652).
  - CO2 + Phosphoenolpyruvate + H2O => Oxaloacetate + Phosphate; activated by Acetyl-CoA; cofactor Mg2+; recombinant; 30 °C; Km(Phosphoenolpyruvate) 0.00019 M, Km(CO2) 0.0001 M, concentration(Acetyl-CoA) 0.001 M, concentration(CO2) 0.01 M, kcat/Km(CO2) 1.5e+06 M^-1 s^-1, concentration(Phosphoenolpyruvate) 0.002 M, concentration(Mg2+) 0.01 M, kcat 150 s^-1, Km(Mg2+) 0.0015 M
  - CO2 + Phosphoenolpyruvate + H2O => Phosphate + Oxaloacetate; activated by Acetyl-CoA; cofactor Mg2+
  - H2O + Phosphoenolpyruvate + CO2 => Oxaloacetate + Phosphate; activated by Acetyl-CoA; cofactor Mg2+
Flaveria pringlei: phosphoenolpyruvate carboxylase (EC 4.1.1.31).
  - H2O + CO2 + Phosphoenolpyruvate => Phosphate + Oxaloacetate; rate law Hill Cooperativity; recombinant; pH 8, 25 °C; concentration(CO2) 0.01 M, S_half(Phosphoenolpyruvate) 2.9e-05 ± 2.2e-06 M, kcat 51 ± 4.8 s^-1, Hill coefficient(Phosphoenolpyruvate) 0.9 ± 0.03, Vmax 0.0004667 ± 4.333e-05 mol s^-1 g^-1, kcat/S_half(Phosphoenolpyruvate) 1.8e+06 M^-1 s^-1
Flaveria pringlei: phosphoenolpyruvate carboxylase (EC 4.1.1.31), PPCA1 (Q01647). Source: The non-photosynthetic phosphoenolpyruvate carboxylases of the C4 dicot Flaveria trinervia -- implications for the evolution of C4 photosynthesis (PMID 12111227).
  - H2O + CO2 + Phosphoenolpyruvate => Phosphate + Oxaloacetate; activated by Glucose 6-phosphate; rate law Hill Cooperativity; recombinant; pH 8, 25 °C; concentration(Glucose 6-phosphate) 0.005 M, Hill coefficient(Phosphoenolpyruvate) 1.2 ± 0.13, Vmax 0.0005333 ± 5.167e-05 mol s^-1 g^-1, kcat/S_half(Phosphoenolpyruvate) 3.1e+06 M^-1 s^-1, S_half(Phosphoenolpyruvate) 1.9e-05 ± 1.5e-06 M, concentration(CO2) 0.01 M, kcat 60 ± 5.8 s^-1
  - CO2 + H2O + Phosphoenolpyruvate => Oxaloacetate + Phosphate; rate law Hill Cooperativity; recombinant; pH 7.6, 25 °C; Vmax 0.0004 ± 3e-05 mol s^-1 g^-1, S_half(Phosphoenolpyruvate) 3.8e-05 ± 1.1e-06 M, concentration(CO2) 0.01 M, kcat 44 ± 3.4 s^-1, Hill coefficient(Phosphoenolpyruvate) 1 ± 0.02, kcat/S_half(Phosphoenolpyruvate) 1.2e+06 M^-1 s^-1
  - Phosphoenolpyruvate + CO2 + H2O => Oxaloacetate + Phosphate; activated by Glucose 6-phosphate; rate law Hill Cooperativity; recombinant; pH 7.6, 25 °C; concentration(Glucose 6-phosphate) 0.005 M, kcat 51 ± 3.9 s^-1, Vmax 0.0004667 ± 3.5e-05 mol s^-1 g^-1, Hill coefficient(Phosphoenolpyruvate) 1.2 ± 0.06, S_half(Phosphoenolpyruvate) 1.6e-05 ± 3e-07 M, concentration(CO2) 0.01 M, kcat/S_half(Phosphoenolpyruvate) 3.2e+06 M^-1 s^-1
  - H2O + Phosphoenolpyruvate + CO2 => Phosphate + Oxaloacetate; inhibited by L-Malate
Flaveria trinervia: phosphoenolpyruvate carboxylase (EC 4.1.1.31).
  - H2O + CO2 + Phosphoenolpyruvate => Phosphate + Oxaloacetate; rate law Hill Cooperativity; recombinant; pH 7.6, 25 °C; S_half(Phosphoenolpyruvate) 9.6e-05 ± 5.9e-06 M, kcat 52 ± 1.1 s^-1, kcat/S_half(Phosphoenolpyruvate) 5.6e+05 M^-1 s^-1, concentration(Glucose 6-phosphate) 0.005 M, Hill coefficient(Phosphoenolpyruvate) 1.2 ± 0.03, concentration(CO2) 0.01 M, Vmax 0.0004833 ± 1e-05 mol s^-1 g^-1
Flaveria trinervia: phosphoenolpyruvate carboxylase (EC 4.1.1.31). Source: Site-directed mutagenesis of Flaveria trinervia phosphoenolpyruvate carboxylase: Arg450 and Arg767 are essential for catalytic activity and Lys829 affects substrate binding (PMID 8774863).
  - Phosphoenolpyruvate + H2O + CO2 => Oxaloacetate + Phosphate; cofactor Mg2+; rate law Michaelis-Menten; recombinant; pH 7.3, 30 °C; Km(Phosphoenolpyruvate) 0.00076 M, concentration(CO2) 0.005 M, Vmax 0.0001893 mol s^-1 g^-1, concentration(Phosphoenolpyruvate) 0 to 0.008 M, concentration(Mg2+) 0.01 M
  - H2O + CO2 + Phosphoenolpyruvate => Oxaloacetate + Phosphate; cofactor Mg2+; rate law Michaelis-Menten; recombinant; pH 7.3, 30 °C; Vmax 0.0001893 mol s^-1 g^-1, concentration(Phosphoenolpyruvate) 0.004 M, Km(Mg2+) 0.00095 M, concentration(Mg2+) 0 to 0.015 M, concentration(CO2) 0.005 M
  - H2O + CO2 + Phosphoenolpyruvate => Oxaloacetate + Phosphate; cofactor Mg2+; rate law Michaelis-Menten; recombinant; pH 7.3, 30 °C; concentration(Phosphoenolpyruvate) 0.004 M, concentration(Mg2+) 0.01 M, Vmax 0.0001893 mol s^-1 g^-1, concentration(CO2) 0 to 0.005 M, Km(CO2) 7.2e-05 M
  - Phosphoenolpyruvate + H2O + CO2 => Oxaloacetate + Phosphate; cofactor Mg2+
  - H2O + CO2 + Phosphoenolpyruvate => Oxaloacetate + Phosphate; cofactor Mg2+
  - Phosphoenolpyruvate + H2O + CO2 => Phosphate + Oxaloacetate; cofactor Mg2+
  - CO2 + Phosphoenolpyruvate + H2O => Oxaloacetate + Phosphate; cofactor Mg2+; rate law Michaelis-Menten; recombinant; pH 8, 30 °C; Vmax 0.0001997 mol s^-1 g^-1, concentration(CO2) 0.005 M, concentration(Phosphoenolpyruvate) 0 to 0.008 M, concentration(Mg2+) 0.01 M, Km(Phosphoenolpyruvate) 0.00044 M
  - Phosphoenolpyruvate + CO2 + H2O => Phosphate + Oxaloacetate; cofactor Mg2+; rate law Michaelis-Menten; recombinant; pH 8, 30 °C; concentration(Phosphoenolpyruvate) 0.002 M, concentration(CO2) 0 to 0.005 M, Vmax 0.0001997 mol s^-1 g^-1, concentration(Mg2+) 0.01 M, Km(CO2) 8.1e-05 M
  - CO2 + Phosphoenolpyruvate + H2O => Oxaloacetate + Phosphate; cofactor Mg2+; rate law Michaelis-Menten; recombinant; pH 8, 30 °C; Km(Phosphoenolpyruvate) 0.00044 M, concentration(Mg2+) 0.01 M, concentration(CO2) 0.005 M, concentration(Phosphoenolpyruvate) 0 to 0.008 M, Vmax 0.0001997 mol s^-1 g^-1
  - Phosphoenolpyruvate + CO2 + H2O => Phosphate + Oxaloacetate; cofactor Mg2+
  - H2O + Phosphoenolpyruvate + CO2 => Oxaloacetate + Phosphate; cofactor Mg2+
Flaveria trinervia: phosphoenolpyruvate carboxylase (EC 4.1.1.31), PPCA (P30694). Source: The non-photosynthetic phosphoenolpyruvate carboxylases of the C4 dicot Flaveria trinervia -- implications for the evolution of C4 photosynthesis (PMID 12111227).
  - Phosphoenolpyruvate + CO2 + H2O => Phosphate + Oxaloacetate; rate law Hill Cooperativity; recombinant; pH 8, 25 °C; kcat 49 ± 2.3 s^-1, kcat/S_half(Phosphoenolpyruvate) 1.8e+05 M^-1 s^-1, Hill coefficient(Phosphoenolpyruvate) 1.5 ± 0.02, concentration(CO2) 0.01 M, Vmax 0.00045 ± 2.167e-05 mol s^-1 g^-1, S_half(Phosphoenolpyruvate) 0.000278 ± 4e-06 M
  - Phosphoenolpyruvate + H2O + CO2 => Phosphate + Oxaloacetate; activated by Glucose 6-phosphate; rate law Hill Cooperativity; recombinant; pH 8, 25 °C; kcat 55 ± 2.8 s^-1, Vmax 0.0005 ± 2.5e-05 mol s^-1 g^-1, concentration(Glucose 6-phosphate) 0.005 M, Hill coefficient(Phosphoenolpyruvate) 1.1 ± 0.05, kcat/S_half(Phosphoenolpyruvate) 9.5e+05 M^-1 s^-1, S_half(Phosphoenolpyruvate) 5.8e-05 ± 1.8e-06 M, concentration(CO2) 0.01 M
  - Phosphoenolpyruvate + CO2 + H2O => Phosphate + Oxaloacetate; rate law Hill Cooperativity; recombinant; pH 7.6, 25 °C; concentration(CO2) 0.01 M, Vmax 0.0004333 ± 1.5e-05 mol s^-1 g^-1, S_half(Phosphoenolpyruvate) 0.000375 ± 4.8e-06 M, kcat/S_half(Phosphoenolpyruvate) 1.3e+05 M^-1 s^-1, Hill coefficient(Phosphoenolpyruvate) 1.7 ± 0.03, kcat 48 ± 1.6 s^-1
  - Phosphoenolpyruvate + H2O + CO2 => Oxaloacetate + Phosphate; inhibited by L-Malate
Flaveria trinervia: phosphoenolpyruvate carboxylase (EC 4.1.1.31), PPCC (Q9FV65). Source: The non-photosynthetic phosphoenolpyruvate carboxylases of the C4 dicot Flaveria trinervia -- implications for the evolution of C4 photosynthesis (PMID 12111227).
  - H2O + CO2 + Phosphoenolpyruvate => Oxaloacetate + Phosphate; tissue root; rate law Hill Cooperativity; recombinant; pH 8, 25 °C; kcat 108 ± 24.6 s^-1, concentration(CO2) 0.01 M, Vmax 0.0009833 ± 2.5e-05 mol s^-1 g^-1, Hill coefficient(Phosphoenolpyruvate) 0.9 ± 0.08, kcat/S_half(Phosphoenolpyruvate) 3.1e+06 M^-1 s^-1, S_half(Phosphoenolpyruvate) 3.6e-05 ± 1.1e-06 M
  - Phosphoenolpyruvate + H2O + CO2 => Oxaloacetate + Phosphate; tissue root; activated by Glucose 6-phosphate; rate law Hill Cooperativity; recombinant; pH 8, 25 °C; concentration(Glucose 6-phosphate) 0.005 M, kcat/S_half(Phosphoenolpyruvate) 6.1e+06 M^-1 s^-1, Hill coefficient(Phosphoenolpyruvate) 1 ± 0.01, kcat 114 ± 26.9 s^-1, S_half(Phosphoenolpyruvate) 1.8e-05 ± 8e-07 M, concentration(CO2) 0.01 M, Vmax 0.001033 ± 5.333e-05 mol s^-1 g^-1
  - H2O + Phosphoenolpyruvate + CO2 => Oxaloacetate + Phosphate; tissue root; rate law Hill Cooperativity; recombinant; pH 7.6, 25 °C; kcat/S_half(Phosphoenolpyruvate) 1.6e+06 M^-1 s^-1, S_half(Phosphoenolpyruvate) 6.3e-05 ± 2.4e-06 M, concentration(CO2) 0.01 M, kcat 102 ± 23 s^-1, Hill coefficient(Phosphoenolpyruvate) 1 ± 0.02, Vmax 0.0013 ± 4.5e-05 mol s^-1 g^-1
  - H2O + Phosphoenolpyruvate + CO2 => Oxaloacetate + Phosphate; tissue root; activated by Glucose 6-phosphate; rate law Hill Cooperativity; recombinant; pH 7.6, 25 °C; concentration(CO2) 0.01 M, kcat 108 ± 25 s^-1, S_half(Phosphoenolpyruvate) 1.9e-05 ± 5e-07 M, kcat/S_half(Phosphoenolpyruvate) 5.9e+06 M^-1 s^-1, Hill coefficient(Phosphoenolpyruvate) 1.1 ± 0.02, concentration(Glucose 6-phosphate) 0.005 M, Vmax 0.001367 ± 4e-05 mol s^-1 g^-1
  - CO2 + H2O + Phosphoenolpyruvate => Oxaloacetate + Phosphate; tissue root; inhibited by L-Malate
Flaveria trinervia: phosphoenolpyruvate carboxylase (EC 4.1.1.31), PPCB (Q9FV66). Source: The non-photosynthetic phosphoenolpyruvate carboxylases of the C4 dicot Flaveria trinervia -- implications for the evolution of C4 photosynthesis (PMID 12111227).
  - H2O + Phosphoenolpyruvate + CO2 => Phosphate + Oxaloacetate; tissue root; rate law Hill Cooperativity; recombinant; pH 8, 25 °C; concentration(CO2) 0.01 M, kcat/S_half(Phosphoenolpyruvate) 4.7e+06 M^-1 s^-1, kcat 154 ± 3.1 s^-1, Hill coefficient(Phosphoenolpyruvate) 1 ± 0.02, Vmax 0.001383 ± 2.833e-05 mol s^-1 g^-1, S_half(Phosphoenolpyruvate) 3.3e-05 ± 1.5e-06 M
  - CO2 + H2O + Phosphoenolpyruvate => Phosphate + Oxaloacetate; tissue root; activated by Glucose 6-phosphate; rate law Hill Cooperativity; recombinant; pH 8, 25 °C; kcat/S_half(Phosphoenolpyruvate) 1.02e+07 M^-1 s^-1, Hill coefficient(Phosphoenolpyruvate) 1.1 ± 0.04, S_half(Phosphoenolpyruvate) 1.6e-05 ± 2e-07 M, concentration(CO2) 0.01 M, kcat 164 ± 4.2 s^-1, Vmax 0.001483 ± 3.833e-05 mol s^-1 g^-1, concentration(Glucose 6-phosphate) 0.005 M
  - Phosphoenolpyruvate + CO2 + H2O => Oxaloacetate + Phosphate; tissue root; rate law Hill Cooperativity; recombinant; pH 7.6, 25 °C; S_half(Phosphoenolpyruvate) 4.4e-05 ± 2.5e-06 M, kcat/S_half(Phosphoenolpyruvate) 3.3e+06 M^-1 s^-1, Hill coefficient(Phosphoenolpyruvate) 1.1 ± 0.05, kcat 146 ± 3.5 s^-1, Vmax 0.001317 ± 3.167e-05 mol s^-1 g^-1, concentration(CO2) 0.01 M
  - CO2 + Phosphoenolpyruvate + H2O => Phosphate + Oxaloacetate; tissue root; activated by Glucose 6-phosphate; rate law Hill Cooperativity; recombinant; pH 7.6, 25 °C; Hill coefficient(Phosphoenolpyruvate) 1.1 ± 0.05, concentration(CO2) 0.01 M, kcat 160 ± 4.3 s^-1, S_half(Phosphoenolpyruvate) 1.5e-05 ± 8e-07 M, kcat/S_half(Phosphoenolpyruvate) 1.08e+07 M^-1 s^-1, Vmax 0.00145 ± 3.833e-05 mol s^-1 g^-1, concentration(Glucose 6-phosphate) 0.005 M
  - Phosphoenolpyruvate + H2O + CO2 => Oxaloacetate + Phosphate; tissue root; inhibited by L-Malate
Methanothermobacter thermautotrophicus: phosphoenolpyruvate carboxylase (EC 4.1.1.31), ppcA (O27026). Source: The phosphoenolpyruvate carboxylase from Methanothermobacter thermautotrophicus has a novel structure (PMID 15262949).
  - CO2 + H2O + Phosphoenolpyruvate => Oxaloacetate + Phosphate; cofactor Mg2+; rate law Michaelis-Menten; pH 8, 50 °C; concentration(Mg2+) 0.005 M, concentration(Phosphoenolpyruvate) 0.005 M, concentration(CO2) 0.0001 to 0.01 M, Km(CO2) 0.0018 ± 0.0002 M
  - CO2 + H2O + Phosphoenolpyruvate => Oxaloacetate + Phosphate; cofactor Mg2+; rate law Michaelis-Menten; pH 8, 50 °C; concentration(CO2) 0.01 M, Km(Phosphoenolpyruvate) 0.00046 ± 3e-05 M, concentration(Phosphoenolpyruvate) 2.5e-05 to 0.0035 M, concentration(Mg2+) 0.005 M
Methanothermus sociabilis: phosphoenolpyruvate carboxylase (EC 4.1.1.31). Source: Purification and characterization of phosphoenolpyruvate carboxylase from the hyperthermophilic archaeon Methanothermus sociabilis (PMID 8772193).
  - H2O + Phosphoenolpyruvate + CO2 => Phosphate + Oxaloacetate; cofactor Mg2+; rate law Michaelis-Menten; pH 8.5, 85 °C; concentration(Mg2+) 0.002 M, concentration(CO2) 0.01 M, Km(Phosphoenolpyruvate) 0.0013 M, concentration(Phosphoenolpyruvate) 0 to 0.005 M
Ricinus communis: phosphoenolpyruvate carboxylase (EC 4.1.1.31). Source: Structural and kinetic properties of high and low molecular mass phosphoenolpyruvate carboxylase isoforms from the endosperm of developing castor oilseeds (PMID 12519778).
  - Phosphoenolpyruvate + H2O + CO2 => Oxaloacetate + Phosphate; tissue endosperm; cofactor Mg2+; rate law Hyperbolic; pH 8, 25 °C; concentration(Phosphoenolpyruvate) 0 to 0.0025 M, concentration(Mg2+) 0.005 M, concentration(CO2) 0.005 M, Vmax 0.0004083 mol s^-1 g^-1, Km(Phosphoenolpyruvate) 6e-05 M
  - Phosphoenolpyruvate + H2O + CO2 => Oxaloacetate + Phosphate; tissue endosperm; cofactor Mg2+; rate law Hyperbolic; pH 7.3, 25 °C; concentration(Mg2+) 0.005 M, concentration(Phosphoenolpyruvate) 0 to 0.0025 M, concentration(CO2) 0.005 M, Km(Phosphoenolpyruvate) 0.00012 M, Vmax 0.000345 mol s^-1 g^-1
  - Phosphoenolpyruvate + CO2 + H2O => Oxaloacetate + Phosphate; tissue endosperm; cofactor Mg2+; rate law Hyperbolic; pH 8, 25 °C; Vmax 0.000495 mol s^-1 g^-1, Km(Phosphoenolpyruvate) 6e-05 M, concentration(Phosphoenolpyruvate) 0 to 0.0025 M, concentration(CO2) 0.005 M, concentration(Mg2+) 0.005 M
  - CO2 + H2O + Phosphoenolpyruvate => Oxaloacetate + Phosphate; tissue endosperm; cofactor Mg2+; rate law Hyperbolic; pH 7.3, 25 °C; Km(Phosphoenolpyruvate) 0.00012 M, concentration(Mg2+) 0.005 M, Vmax 0.00048 mol s^-1 g^-1, concentration(Phosphoenolpyruvate) 0 to 0.0025 M, concentration(CO2) 0.005 M
  - H2O + Phosphoenolpyruvate + CO2 => Phosphate + Oxaloacetate; tissue endosperm; activated by Glucose 6-phosphate; cofactor Mg2+; rate law Allosteric activation; pH 7.3, 25 °C; concentration(CO2) 0.005 M, concentration(Phosphoenolpyruvate) 0.0002 M, Activation constant(Glucose 6-phosphate) 0.00017 M, concentration(Glucose 6-phosphate) 0 to 0.005 M, concentration(Mg2+) 0.005 M
  - Phosphoenolpyruvate + CO2 + H2O => Oxaloacetate + Phosphate; tissue endosperm; activated by Fructose 6-phosphate; cofactor Mg2+; rate law Allosteric activation; pH 7.3, 25 °C; concentration(Mg2+) 0.005 M, Activation constant(Fructose 6-phosphate) 0.00087 M, concentration(Fructose 6-phosphate) 0 to 0.005 M, concentration(CO2) 0.005 M, concentration(Phosphoenolpyruvate) 0.0002 M
  - Phosphoenolpyruvate + CO2 + H2O => Phosphate + Oxaloacetate; tissue endosperm; activated by Glycerol 3-phosphate; cofactor Mg2+; rate law Allosteric activation; pH 7.3, 25 °C; Activation constant(Glycerol 3-phosphate) 0.0012 M, concentration(CO2) 0.005 M, concentration(Phosphoenolpyruvate) 0.0002 M, concentration(Mg2+) 0.005 M, concentration(Glycerol 3-phosphate) 0 to 0.005 M
  - H2O + CO2 + Phosphoenolpyruvate => Phosphate + Oxaloacetate; tissue endosperm; inhibited by Malate; cofactor Mg2+
  - CO2 + Phosphoenolpyruvate + H2O => Oxaloacetate + Phosphate; tissue endosperm; inhibited by L-Glutamate; cofactor Mg2+
  - Phosphoenolpyruvate + H2O + CO2 => Oxaloacetate + Phosphate; tissue endosperm; inhibited by L-Aspartate; cofactor Mg2+
  - CO2 + Phosphoenolpyruvate + H2O => Oxaloacetate + Phosphate; tissue endosperm; inhibited by Malate; cofactor Mg2+
  - Phosphoenolpyruvate + H2O + CO2 => Phosphate + Oxaloacetate; tissue endosperm; inhibited by L-Glutamate; cofactor Mg2+
  - H2O + Phosphoenolpyruvate + CO2 => Phosphate + Oxaloacetate; tissue endosperm; inhibited by L-Aspartate; cofactor Mg2+
Ricinus communis: phosphoenolpyruvate carboxylase (EC 4.1.1.31). Source: In vivo regulatory phosphorylation of novel phosphoenolpyruvate carboxylase isoforms in endosperm of developing castor oil seeds (PMID 16169958).
  - CO2 + H2O + Phosphoenolpyruvate => Oxaloacetate + Phosphate; tissue endosperm; cofactor Mg2+; pH 7.3, 25 °C; concentration(Mg2+) 0.005 M, concentration(CO2) 0.002 M, Km(Phosphoenolpyruvate) 0.00055 M, concentration(Phosphoenolpyruvate) 0 to 0.0025 M
  - Phosphoenolpyruvate + H2O + CO2 => Phosphate + Oxaloacetate; tissue endosperm; cofactor Mg2+; pH 7.3, 25 °C; concentration(Mg2+) 0.005 M, concentration(Phosphoenolpyruvate) 0 to 0.0025 M, concentration(CO2) 0.002 M, Km(Phosphoenolpyruvate) 0.00092 M
  - Phosphoenolpyruvate + H2O + CO2 => Oxaloacetate + Phosphate; tissue endosperm; cofactor Mg2+; pH 7.3, 25 °C; Km(Phosphoenolpyruvate) 0.00028 M, concentration(Phosphoenolpyruvate) 0 to 0.0025 M, concentration(CO2) 0.002 M, concentration(Mg2+) 0.005 M
  - CO2 + Phosphoenolpyruvate + H2O => Oxaloacetate + Phosphate; tissue endosperm; cofactor Mg2+; pH 7.3, 25 °C; concentration(CO2) 0.002 M, concentration(Mg2+) 0.005 M, concentration(Phosphoenolpyruvate) 0 to 0.0025 M, Km(Phosphoenolpyruvate) 0.00018 M
  - H2O + CO2 + Phosphoenolpyruvate => Oxaloacetate + Phosphate; tissue endosperm; inhibited by Malate; cofactor Mg2+
  - CO2 + H2O + Phosphoenolpyruvate => Oxaloacetate + Phosphate; tissue endosperm; inhibited by Malate; cofactor Mg2+
  - Phosphoenolpyruvate + CO2 + H2O => Phosphate + Oxaloacetate; tissue endosperm; inhibited by Malate; cofactor Mg2+
  - H2O + Phosphoenolpyruvate + CO2 => Phosphate + Oxaloacetate; tissue endosperm; inhibited by Glutamate; cofactor Mg2+
  - Phosphoenolpyruvate + CO2 + H2O => Oxaloacetate + Phosphate; tissue endosperm; inhibited by Glutamate; cofactor Mg2+
  - Phosphoenolpyruvate + H2O + CO2 => Oxaloacetate + Phosphate; tissue endosperm; inhibited by Glutamate; cofactor Mg2+
  - H2O + Phosphoenolpyruvate + CO2 => Oxaloacetate + Phosphate; tissue endosperm; inhibited by Glutamate; cofactor Mg2+
  - Phosphoenolpyruvate + CO2 + H2O => Oxaloacetate + Phosphate; tissue endosperm; inhibited by Aspartate; cofactor Mg2+
  - H2O + CO2 + Phosphoenolpyruvate => Oxaloacetate + Phosphate; tissue endosperm; inhibited by Aspartate; cofactor Mg2+
  - CO2 + Phosphoenolpyruvate + H2O => Oxaloacetate + Phosphate; tissue endosperm; inhibited by Aspartate; cofactor Mg2+
  - CO2 + H2O + Phosphoenolpyruvate => Oxaloacetate + Phosphate; tissue endosperm; inhibited by Aspartate; cofactor Mg2+
  - CO2 + H2O + Phosphoenolpyruvate => Phosphate + Oxaloacetate; tissue endosperm; activated by Glucose 6-phosphate; cofactor Mg2+; rate law Activation; pH 7.3, 25 °C; concentration(CO2) 0.002 M, Activation constant(Glucose 6-phosphate) 0.00022 M, concentration(Mg2+) 0.005 M, concentration(Phosphoenolpyruvate) 0.0006 M
  - Phosphoenolpyruvate + H2O + CO2 => Oxaloacetate + Phosphate; tissue endosperm; activated by Glucose 6-phosphate; cofactor Mg2+; rate law Activation; pH 7.3, 25 °C; concentration(Mg2+) 0.005 M, Activation constant(Glucose 6-phosphate) 0.00025 M, concentration(CO2) 0.002 M, concentration(Phosphoenolpyruvate) 0.0006 M